Organism: Methanococcus maripaludis (strain DSM 14266 / JCM 13030 / NBRC 101832 / S2 / LL)

Sub-pathway: AMP from IMP
Step 1 of 2: Adenylosuccinate synthetase, gene purA (MMP1432), UniProt Q6LXC0, EC 6.3.4.4
  IMP + L-aspartate + GTP = N(6)-(1,2-dicarboxyethyl)-AMP + GDP + phosphate + 2 H(+) [RHEA:15753]
  Cofactors: Mg(2+)
  Location: Cytoplasm
  Evidence for the pathway: by sequence model

Pathway: AMP biosynthesis via de novo pathway (purine metabolism) in Methanococcus maripaludis (strain DSM 14266 / JCM 13030 / NBRC 101832 / S2 / LL).
